Solute carrier family 2, facilitated glucose transporter member 2 (Aldose 1-epimerase, Solyc02g087800.2, UniProt K4BBT6)

Organism: Solanum lycopersicum

Function:
Converts alpha-aldose to the beta-anomer.

Transport:
D-Glucose: Liver, Hepatocyte, Cytosol => Blood Vessel; transporter in Liver, Hepatocyte, Cell Membrane